Organism: Homo sapiens
Source: UniProt tissue, tissue

Members (7):
1. ADM2, GIPC2, GPBAR1, MPTX1, OSBPL7, RBP7, SLC9A8

Category: Ascending colon